# ERBB2-SPG1 complex

Organism: Homo sapiens
Source: CORUM
Cell line: HEK293 cells
Purification: coimmunoprecipitation
Reference: PMID 22815787

During nervous system development different cell-to-cell communication mechanisms operate in parallel guiding migrating neurons and growing axons to generate complex arrays of neural circuits. Cross-regulatory interactions between different signalling pathways and redundancy between them can increase precision and fidelity of guidance systems. Immunoglobulin superfamily proteins of the NCAM and L1 families couple specific substrate recognition and cell adhesion with the activation of receptor tyrosine kinases. It has been shown that L1CAM binds physically erbB receptors. Different Ig-like domains located in the extracellular part of L1CAM can support this interaction. Binding of L1CAM to erbB enhances its response to neuregulins. Immunoprecipitation oferbB2 pulled down L1CAM, showing that L1CAM and erbB2receptor are physically bound when expressed in HEK293 cells.

Subunits (2):
- ERBB2 (erb-b2 receptor tyrosine kinase 2): Receptor tyrosine-protein kinase erbB-2
- L1CAM (L1 cell adhesion molecule): Neural cell adhesion molecule L1

Synonyms: ERBB2-L1CAM complex
Functions: ErbB-2 class receptor binding; ERBB2 signaling pathway; neuregulin receptor activity; regulation of ERBB signaling pathway
Disease: Mutations in the human L1-CAM gene are responsible for a complex neurodevelopmental condition, generally referred to as L1 syndrome. Several pathogenic L1-CAM mutations have been identified in humans that cause L1 syndrome in affected individuals without affecting the level of L1-CAM-mediated homophilic cell adhesion when tested in vitro (PMID:19617634).
